Cardiolipin synthesis and remodeling pathway
The Mitochondrial Quality Control Protein Yme1 Is Necessary to Prevent Defective Mitophagy in a Yeast Model of Barth Syndrome. Gerard J. Gaspard, et al. J Biol Chem. 2015 Apr 3;290(14):9284-9298. PMC4423712, F1

Cardiolipin synthesis and remodeling pathway. CL synthesis is initiated by the formation of cytidine diphosphate diacylglycerol (CDP-DAG) from PA by the transfer of CDP to PA from cytidine triphosphate (CTP). Both Cds1 and Tam41 can catalyze this reaction, but in yeast, the majority of CL is made from CDP-DAG supplied by Tam41. The rate-limiting production of phosphatidylglycerol phosphate (PGP) by the addition of glycerol 3-phosphate (G-3-P) to CDP-DAG is catalyzed by PGP synthase (Pgs1). After the removal of phosphate from PGP by Gep4, phosphatidylglycerol (PG) is then condensed with CDP-DAG by CL synthase (Crd1) to form premature CL (CLp). The de novo premature CL lacks the abundance of unsaturated fatty acyl species in mature CL (CLm), and it undergoes fatty acyl remodeling by the actions of CL deacylase 1 (Cld1) and Taz1. First, premature CL is deacylated by Cld1 to generate MLCL (which has only three acyl chains), which is then reacylated by Taz1 by the transfer of acyl chains from PC or PE to produce mature CL.

Automatic matches of the figure's words to Homo sapiens gene names (unchecked): CDS1, PGS1, PGP, PC
